Reaction catalysed:
- L-threonyl-[peptidyl-carrier protein] + chloride + 2-oxoglutarate + O2 + H(+) = 4-chloro-L-threonyl-[peptidyl-carrier protein] + succinate + CO2 + H2O
Rhea reactions: L-threonyl-[peptidyl-carrier protein] + chloride + 2-oxoglutarate + O2 + H(+) = 4-chloro-L-threonyl-[peptidyl-carrier protein] + succinate + CO2 + H2O (RHEA:56812)
Cofactors recorded on its proteins: Fe(2+) (1)

Swiss-Prot proteins (1 in 1 organisms):
- Pseudomonas syringae pv. syringae: syrB2 (Q9RBY6)

This is EC 1.14.20.15, L-threonyl-[L-threonyl-carrier protein] 4-chlorinase.
Class: Oxidoreductases (EC 1.-.-.-) > Acting on paired donors, with incorporation or reduction of molecular oxygen. The oxygen incorporated need not be derived from O2 (EC 1.14.-.-) > With 2-oxoglutarate as one donor, and the other dehydrogenated (EC 1.14.20.-)
Comments:
- The enzyme, characterized from the bacterium Pseudomonas syringae, participates in syringomycin E biosynthesis.
- The enzyme is a specialized iron(II)/2-oxoglutarate-dependent oxygenase that catalyzes the chlorination of its substrate in a reaction that requires oxygen, chloride ions, ferrous iron and 2-oxoglutarate.
